3-deoxy-D-manno-octulosonate biosynthesis in Variovorax paradoxus (strain S110)

Class: Carbohydrate biosynthesis

Sub-pathway: 3-deoxy-D-manno-octulosonate from D-ribulose 5-phosphate
Step 2 of 3: 2-dehydro-3-deoxyphosphooctonate aldolase, gene kdsA (Vapar_3444), UniProt C5CSV4, EC 2.5.1.55
  D-arabinose 5-phosphate + phosphoenolpyruvate + H2O = 3-deoxy-alpha-D-manno-2-octulosonate-8-phosphate + phosphate [RHEA:14053]
  Location: Cytoplasm
  Evidence for the pathway: by sequence model
